Smdt1 (MGI:MGI:1916279)
GO-CAM causal activity model. Organism: Mus musculus.

Annotated activities:
- Smdt1 has no recorded molecular function [GO_REF:0000015]
Other statements:
- Smdt1 (located in mitochondrion) [PMID 18614015]